RHEA:85023: oleanolate + reduced [NADPH--hemoprotein reductase] + O2 = echinocystate + oxidized [NADPH--hemoprotein reductase] + H2O + H(+)

Left side:
- oleanolate: CHEBI:82828; formula C30H47O3, charge -1; SMILES CC1(C)CC[C@]2(C(=O)[O-])CC[C@]3(C)C(=CC[C@@H]4[C@@]5(C)CC[C@H](O)C(C)(C)[C@@H]5CC[C@]43C)[C@@H]2C1
- reduced [NADPH--hemoprotein reductase]: GENERIC:11964; reactive part FMNH2 (CHEBI:57618)
- O2 [dioxygen]: CHEBI:15379; formula O2, charge 0; SMILES O=O
Right side:
- echinocystate: CHEBI:234158; formula C30H47O4, charge -1; SMILES CC1(C)CC[C@]2(C(=O)[O-])[C@H](O)C[C@]3(C)C(=CC[C@@H]4[C@@]5(C)CC[C@H](O)C(C)(C)[C@@H]5CC[C@]43C)[C@@H]2C1
- oxidized [NADPH--hemoprotein reductase]: GENERIC:11965; reactive part FMN (CHEBI:58210)
- H2O [water]: CHEBI:15377; formula H2O, charge 0; SMILES O
- H(+) [hydron]: CHEBI:15378; formula H, charge 1; SMILES [H+]
Reaction SMILES (left to right): [H][C@]12CC=C3[C@]4([H])CC(C)(C)CC[C@]4(C(=O)[O-])CC[C@@]3(C)[C@]1(C)CC[C@@]1([H])C(C)(C)[C@@H](O)CC[C@]21C.CC1=C(C)C=C2C(=C1)NC1=C(NC(=O)NC1=O)N2C[C@H](O)[C@H](O)[C@H](O)COP(=O)([O-])[O-].O=O>>[H][C@]12CC=C3[C@]4([H])CC(C)(C)CC[C@]4(C(=O)[O-])[C@H](O)C[C@@]3(C)[C@]1(C)CC[C@@]1([H])C(C)(C)[C@@H](O)CC[C@]21C.CC1=C(C)C=C2C(=C1)/N=C1/C(=O)[N-]C(=O)N=C1N2C[C@H](O)[C@H](O)[C@H](O)COP(=O)([O-])[O-].[H]O[H].[H+]
Status: approved, chemically balanced.
Cross-references: KEGG R13149

Enzymes curated in Swiss-Prot (1 proteins, 1 organisms):
- Saponaria officinalis (Common soapwort) (Lychnis saponaria): CYP716A379, Beta-amyrin 28-monooxygenase CYP716A379 (A0AAW1JA93; physiological direction left-to-right; experimental; PMID:39043959)

Literature: PMID:36952412, PMID:39043959
